Source: MetaCyc pathway diagram

Processes:
1. ditrans,octacis-undecaprenyldiphospho-N-acetyl-(N-acetylglucosaminyl)muramoyl-L-alanyl-γ-D-isoglutaminyl-L-lysyl-D-alanyl-D-alanine + a glycyl-[tRNAGly] => ditrans,octacis-undecaprenyldiphospho-N-acetyl-(N-acetylglucosaminyl)muramoyl-L-alanyl-γ-D-isoglutaminyl-L-lysyl-(N6-glycyl)-D-alanyl-D-alanine + H+ + a tRNAGly
   catalysed by: FemX
2. 2 a glycyl-[tRNAGly] + ditrans,octacis-undecaprenyldiphospho-N-acetyl-(N-acetylglucosaminyl)muramoyl-L-alanyl-γ-D-isoglutaminyl-L-lysyl-(N6-glycyl)-D-alanyl-D-alanine => ditrans,octacis-undecaprenyldiphospho-N-acetyl-(N-acetylglucosaminyl)muramoyl-L-alanyl-γ-D-isoglutaminyl-L-lysyl-(glycyl)3-D-alanyl-D-alanine + 2 a tRNAGly + 2 H+
   catalysed by: FemA
3. ditrans,octacis-undecaprenyldiphospho-N-acetyl-(N-acetylglucosaminyl)muramoyl-L-alanyl-γ-D-isoglutaminyl-L-lysyl-(glycyl)3-D-alanyl-D-alanine + 2 a glycyl-[tRNAGly] => 2 a tRNAGly + 2 H+ + ditrans,octacis-undecaprenyldiphospho-N-acetyl-(N-acetylglucosaminyl)muramoyl-L-alanyl-γ-D-isoglutaminyl-L-lysyl-(glycyl)5-D-alanyl-D-alanine
   catalysed by: FemB

Pathway name: peptidoglycan cross-bridge biosynthesis I (S. aureus)

Identifier: PWY-6459
